MNXR179538: RXN-8408

Reaction: dichlorocarbene (MNXM1107421) = formate (MNXM39) + 2 chloride (MNXM735978)
Not balanced or not checked.
Compounds:
- dichlorocarbene (MNXM1107421; seedM:cpd25102), CCl2, charge 0, SMILES ClCCl
- formate (MNXM39; chebi:15740), CHO2, charge -1, SMILES [H]C(=O)[O-]
- chloride (MNXM735978; chebi:17996), Cl, charge -1, SMILES [Cl-]

The same reaction in each source database:
- ModelSEED rxn30963 (RXN-8408; reac_1094): dichlorocarbene = Formate + 2 Cl-
